SBML model, repository sybila/biodivine-boolean-models: Signaling in Macrophage Activation (part 1 of 4)

Publication: PMID 18433497

BACKGROUND: The complex yet flexible cellular response to pathogens is orchestrated by the interaction of multiple signalling and metabolic pathways. The molecular regulation of this response has been studied in great detail but comprehensive and unambiguous diagrams describing these events are generally unavailable. Four key signalling cascades triggered early-on in the innate immune response are the toll-like receptor, interferon, NF-kappaB and apoptotic pathways, which co-operate to defend cells against a given pathogen. However, these pathways are commonly viewed as separate entities rather than an integrated network of molecular interactions. RESULTS: Here we describe the construction of a logically represented pathway diagram which attempts to integrate these four pathways central to innate immunity using a modified version of the Edinburgh Pathway Notation. The pathway map is available in a number of electronic formats and editing is supported by yEd graph editor software. CONCLUSION: The map presents a powerful visual aid for interpreting the available pathway interaction knowledge and underscores the valuable contribution well constructed pathway diagrams make to communicating large amounts of molecular interaction data. Furthermore, we discuss issues with the limitations and scalability of pathways presented in this fashion, explore options for automated layout of large pathway networks and demonstrate how such maps can aid the interpretation of functional studies.

Compartments: extracellular; cytosol

Species
- CD40LG [extracellular]: symbol S_22; fixed
- Bacteria [extracellular]: symbol S_36; fixed
- IRF2_Activator [extracellular]: symbol S_52; fixed
- TNFSF13B [extracellular]: symbol S_65; fixed
- Virus [extracellular]: symbol S_66; fixed
- CASP7_Activator [extracellular]: symbol S_98; fixed
- ILIB [extracellular]: symbol S_102; fixed
- IRF1_IRF1_Activator [extracellular]: symbol S_163; fixed
- CASP6_Activator [extracellular]: symbol S_196; fixed
- IFNA [extracellular]: symbol S_211; fixed. Uniprot ID: P01562 Uniprot ID: P01563 Uniprot ID: P32881 Uniprot ID:&
- IFNB1 [extracellular]: symbol S_229; fixed. Uniprot ID: P01574
- External_Activator [extracellular]: symbol S_236; fixed
- RELA_NFKB1_Activator [extracellular]: symbol S_241; fixed
- CASP3_Activator [extracellular]: symbol S_251; fixed
- TNF [extracellular]: symbol S_262; fixed. tumor necrosis factor (TNF superfamily, member 2) UniProt Accession ID: P01375
- FASLG [extracellular]: symbol S_294; fixed. Fas ligand (TNF superfamily, member 6) UniProt Accession ID: P48023
- IFNG [extracellular]: symbol S_304; fixed. Interferon, gamma [Homo sapiens(human)] UniProt Accession ID: P01579 Gene
- TNFSF10 [extracellular]: symbol S_315; fixed
- Mitochondrial_Activator [extracellular]: symbol S_320; fixed
- ILIB_IL1R1 [cytosol]: symbol S_1; initial 0; levels 0-1
- ICAM1gene [cytosol]: symbol S_2; initial 0; levels 0-1. Uniprot ID: P05362
- FAF1 [cytosol]: symbol S_3; initial 0; levels 0-1. Uniprot ID: Q9UNN5
- CD40_CD40LG_TRAF3 [cytosol]: symbol S_4; initial 0; levels 0-1. Uniprot ID: P25942 Uniprot ID: P29965 Uniprot ID: Q13114
- CASP7nucleus [cytosol]: symbol S_5; initial 0; levels 0-1
- NFKB2p100_RELB_Ub [cytosol]: symbol S_6; initial 0; levels 0-1
- TNF_TNFRSF1B [cytosol]: symbol S_7; initial 0; levels 0-1
- IKBKG [cytosol]: symbol S_8; initial 0; levels 0-1. Uniprot ID: Q9Y6K9
- APAF1 [cytosol]: symbol S_9; initial 0; levels 0-1. Apoptotic peptidase activating factor 1 [Homo sapiens(human)] Uniprot ID: O14727
- HSPA1A [cytosol]: symbol S_10; initial 0; levels 0-1. Uniprot ID: P08107
- IL1R1 [cytosol]: symbol S_11; initial 0; levels 0-1. Uniprot ID: P14778
- EIF2AK2gene [cytosol]: symbol S_12; initial 0; levels 0-1. Uniprot ID: P19525
- CHUK [cytosol]: symbol S_13; initial 0; levels 0-1. Uniprot ID: O15111
- RIPK1gene [cytosol]: symbol S_14; initial 0; levels 0-1. Uniport ID: Q13546
- Inactivation_of_Protein_Synthesis [cytosol]: symbol S_15; initial 0; levels 0-1
- PTP [cytosol]: symbol S_16; initial 0; levels 0-1. Uniprot ID: P03269
- ENDOGnucleus [cytosol]: symbol S_17; initial 0; levels 0-1. Uniprot ID: Q14249
- RELB [cytosol]: symbol S_18; initial 0; levels 0-1. Uniport ID: Q01201
- TNFRSF10A [cytosol]: symbol S_19; initial 0; levels 0-1. Uniport ID: O00220
- STAT1 [cytosol]: symbol S_20; initial 0; levels 0-1. Signal transducer and activator of transcription 1 Uniport ID: P42224 Gene Name: STAT1
- PDCD8_HSPA1A [cytosol]: symbol S_21; initial 0; levels 0-1. Uniprot ID: O95831 Uniprot ID: P08107
- TNF_TNFRSF1B_TRAF2 [cytosol]: symbol S_23; initial 0; levels 0-1
- IRF7_IRF7cytoplasm [cytosol]: symbol S_24; initial 0; levels 0-1
- ILIB_IL1R1_MYD88_IRAK1_IRAK4 [cytosol]: symbol S_25; initial 0; levels 0-1
- OAS1gene [cytosol]: symbol S_26; initial 0; levels 0-1. Uniprot ID: P00973
- IRF2 [cytosol]: symbol S_27; initial 0; levels 0-1. Uniprot ID: P14316
- ISGF3nucleus [cytosol]: symbol S_28; initial 0; levels 0-1. Uniport ID: Q00978
- TYK2 [cytosol]: symbol S_29; initial 0; levels 0-1. Uniprot ID: P29597
- TNF_TNFRSF1A_FADD_TRADD_TRAF2_RIPK1 [cytosol]: symbol S_30; initial 0; levels 0-1
- HIST2H4gene [cytosol]: symbol S_31; initial 0; levels 0-1. Uniprot ID: P62805
- TNFSF13B_TNFRSF17 [cytosol]: symbol S_32; initial 0; levels 0-1. Uniprot ID: Q9Y275 Uniprot ID: Q02223
- CFLAR [cytosol]: symbol S_33; initial 0; levels 0-1. Uniprot iD: O15519
- TNF_BAG4_TNFRSF1A [cytosol]: symbol S_34; initial 0; levels 0-1
- Apoptosis [cytosol]: symbol S_35; initial 0; levels 0-1. Represents the cell event: apoptosis [1, 2].
- TLR9_MYD88_IRAK1_IRAK4 [cytosol]: symbol S_37; initial 0; levels 0-1. Uniprot ID: Q9NR96 Uniprot ID: Q99836 Uniprot ID: P51617 Uniprot ID: Q9NWZ3
- PMAIPgene [cytosol]: symbol S_38; initial 0; levels 0-1. Uniprot ID: Q13794
- TLR1_TLR2 [cytosol]: symbol S_39; initial 0; levels 0-1
- PRKCZ [cytosol]: symbol S_40; initial 0; levels 0-1. Uniprot ID: Q05513
- TLR2_TLR6_TOLLIP_MYD88_IRAK1_IRAK4_TRAF6 [cytosol]: symbol S_41; initial 0; levels 0-1. Uniprot ID: O60603 Uniprot ID: Q9Y2C9 Uniprot ID: Q9H0E2
- IFNAR2 [cytosol]: symbol S_42; initial 0; levels 0-1. Uniprot ID: P48551
- IRF3_IRF3nucleus [cytosol]: symbol S_43; initial 0; levels 0-1. Uniprot ID: Q14653
- CXCL9gene [cytosol]: symbol S_44; initial 0; levels 0-1. Uniprot ID: Q07325
- STAT1gene [cytosol]: symbol S_45; initial 0; levels 0-1. Uniport ID: P42224
- BAK1gene [cytosol]: symbol S_46; initial 0; levels 0-1. Uniprot ID: Q16611
- TICAM2 [cytosol]: symbol S_47; initial 0; levels 0-1. Uniprot ID: Q86XR7
- IFNAgene [cytosol]: symbol S_48; initial 0; levels 0-1
- G1P3gene [cytosol]: symbol S_49; initial 0; levels 0-1. Uniprot ID: P09912
- RELAp65_NFKB1p50cytoplasm [cytosol]: symbol S_50; initial 0; levels 0-1
- CASP6nucleus [cytosol]: symbol S_51; initial 0; levels 0-1
- TLR3_TICAM1_TICAM2_TBK1 [cytosol]: symbol S_53; initial 0; levels 0-1. Uniprot ID: O15455 Uniprot ID: Q8IUC6 Uniprot ID: Q86XR7 Uniprot ID: Q9UHD2
- PDCD8nucleus [cytosol]: symbol S_54; initial 0; levels 0-1. Uniport ID: O95831
- ProCASP8 [cytosol]: symbol S_55; initial 0; levels 0-1
- TLR9_MYD88_IRAK1_IRAK4_TRAF6 [cytosol]: symbol S_56; initial 0; levels 0-1. Uniprot ID: Q9NR96 Uniprot ID: Q99836 Uniprot ID: P51617 Uniprot ID: Q9NWZ3 Uniprot ID: Q9Y4K3
- NFKB2p52_RELBnucleus [cytosol]: symbol S_57; initial 0; levels 0-1. Uniprot ID: Q00653 Uniprot ID: Q01201
- TLR1_TLR2_TIRAP_MYD88_IRAK2_IRAK1_IRAK4_TRAF6 [cytosol]: symbol S_58; initial 0; levels 0-1
- IRF5_IRF5cytoplasm [cytosol]: symbol S_59; initial 0; levels 0-1. Uniprot ID: Q13568
- GAS2 [cytosol]: symbol S_60; initial 0; levels 0-1. Uniprot ID: O43903
- TIRAP [cytosol]: symbol S_61; initial 0; levels 0-1. Uniprot ID: P58753
- CASP9 [cytosol]: symbol S_62; initial 0; levels 0-1. Caspase 9, apoptosis-related cysteine peptidase [Homo sapiens (human)]
- BCL3_NFKB2p52_NFKB2p52 [cytosol]: symbol S_63; initial 0; levels 0-1. Uniprot ID: P20749 Uniprot ID: 00653
- Inactive_DNA_Repair [cytosol]: symbol S_64; initial 0; levels 0-1
- TLR9_MYD88_TRAF6 [cytosol]: symbol S_67; initial 0; levels 0-1
- IRF5_IRF7cytoplasm [cytosol]: symbol S_68; initial 0; levels 0-1. Uniprot ID: Q13568 Uniprot ID: Q92985
- IRAK4 [cytosol]: symbol S_69; initial 0; levels 0-1. Interleukin-1 receptor-associated kinase 4 [Homo sapiens (human)] Uniprot ID: Q9NWZ3
- BCL2L1gene [cytosol]: symbol S_70; initial 0; levels 0-1. Uniprot ID: Q07817
- LPS [cytosol]: symbol S_71; initial 0; levels 0-1
- BCL2 [cytosol]: symbol S_72; initial 0; levels 0-1. B-Cell CLL/lymphoma 2 UniProt ID: P10415 Gene Name: BCL2 Gene ID: 596
- CASP10 [cytosol]: symbol S_73; initial 0; levels 0-1. Uniprot ID: Q92851
- EIF2AK2cytoplasm [cytosol]: symbol S_74; initial 0; levels 0-1. Uniprot ID: P19525
- LMNA [cytosol]: symbol S_75; initial 0; levels 0-1. Uniprot ID: P02545
- Cell_Shrinkage [cytosol]: symbol S_76; initial 0; levels 0-1
- TLR6 [cytosol]: symbol S_77; initial 0; levels 0-1. Uniprot ID: Q9Y2C9
- Flagellin [cytosol]: symbol S_78; initial 0; levels 0-1
- IL12Bgene [cytosol]: symbol S_79; initial 0; levels 0-1. Uniprot ID: P29460
- tBID [cytosol]: symbol S_80; initial 0; levels 0-1
- IKBKE_TBK1 [cytosol]: symbol S_81; initial 0; levels 0-1. Uniprot ID: Q14164 Uniprot ID: Q9UHD2
- CHUK_CHUK [cytosol]: symbol S_82; initial 0; levels 0-1
- STAT1_STAT1_IRF9cytoplasm [cytosol]: symbol S_83; initial 0; levels 0-1
- Apoptosome [cytosol]: symbol S_84; initial 0; levels 0-1. Represents the apoptosome, an multimeric protein complex that mediates the activation of apoptosis [1,2].
- PRKCD [cytosol]: symbol S_85; initial 0; levels 0-1
- TLR3_TICAM1_TICAM2_TRAF6 [cytosol]: symbol S_86; initial 0; levels 0-1. Uniprot ID: O15455 Uniprot ID: Q8IUC6 Uniprot ID: Q86XR7 Uniprot ID: Q9Y4K3
- IRF7_IRF7nucleus [cytosol]: symbol S_87; initial 0; levels 0-1
- TLR1_TLR2_TIRAP_MYD88_IRAK2_IRAK1_IRAK4 [cytosol]: symbol S_88; initial 0; levels 0-1
- ProCASP6 [cytosol]: symbol S_89; initial 0; levels 0-1
- TLR5_TLR5 [cytosol]: symbol S_90; initial 0; levels 0-1. Uniprot ID: O60602
- NOS2Agene [cytosol]: symbol S_91; initial 0; levels 0-1. Uniport ID: P35228
- MAP3K7IP1_MAP3K7IP2_MAP3K7 [cytosol]: symbol S_92; initial 0; levels 0-1. Uniprot ID: Q15750 Uniprot ID: Q9NYJ8 Uniprot ID: O43318
- TICAM1 [cytosol]: symbol S_93; initial 0; levels 0-1. Uniprot ID: Q8IUC6
- Viral_Bacterial_CpG [cytosol]: symbol S_94; initial 0; levels 0-1
- BCL2A1 [cytosol]: symbol S_95; initial 0; levels 0-1. Uniprot ID: Q16548
- ProCASP2 [cytosol]: symbol S_96; initial 0; levels 0-1
- TLR2_TLR6 [cytosol]: symbol S_97; initial 0; levels 0-1. Uniprot ID: O60603 Uniprot ID: Q9Y2C9
- JAK1 [cytosol]: symbol S_99; initial 0; levels 0-1. Janus kinase 1
- ProCASP1 [cytosol]: symbol S_100; initial 0; levels 0-1
- Proteasome [cytosol]: symbol S_101; initial 0; levels 0-1
- STAT1_STAT1cytoplasm [cytosol]: symbol S_103; initial 0; levels 0-1
- cGAS2 [cytosol]: symbol S_104; initial 0; levels 0-1
- RIPK3 [cytosol]: symbol S_105; initial 0; levels 0-1. Uniport ID: Q9Y572
- TLR3_TICAM1_TICAM2_RIPK1_RIPK3 [cytosol]: symbol S_106; initial 0; levels 0-1. Uniprot ID: O15455 Uniprot ID: Q8IUC6 Uniprot ID: Q86XR7 Uniprot ID: Q13546 Uniprot ID: Q9Y572
- MAP3K7IP2 [cytosol]: symbol S_107; initial 0; levels 0-1. Uniprot ID: Q9NYJ8
- dsRNA [cytosol]: symbol S_108; initial 0; levels 0-1
- NFKB2p52_NFKB2p52cytoplasm [cytosol]: symbol S_109; initial 0; levels 0-1. Uniprot ID: Q00653
- PDCD8cytoplasm [cytosol]: symbol S_110; initial 0; levels 0-1. Uniport ID: O95831
- BBC3gene [cytosol]: symbol S_111; initial 0; levels 0-1. Uniprot ID: Q9BXH1
- PLSCR1gene [cytosol]: symbol S_112; initial 0; levels 0-1. Uniprot ID: O15162
- BCL2A1gene [cytosol]: symbol S_113; initial 0; levels 0-1. Uniprot ID: Q16548
- GBP1gene [cytosol]: symbol S_114; initial 0; levels 0-1. Uniprot ID: P32455
- ISGF3cytoplasm [cytosol]: symbol S_115; initial 0; levels 0-1. Uniport ID: Q00978
- IRF1_IRF1nucleus [cytosol]: symbol S_116; initial 0; levels 0-1. Uniprot ID: P10914
- cLMNA [cytosol]: symbol S_117; initial 0; levels 0-1
- TLR7_MYD88_IRAK1_IRAK4_TRAF6 [cytosol]: symbol S_118; initial 0; levels 0-1. Uniprot ID: Q9NYK1 Uniprot ID: Q99836 Uniprot ID: P51617 Uniprot ID: Q9NWZ3 Uniprot ID: Q9Y4K3
- CASP7cytoplasm [cytosol]: symbol S_119; initial 0; levels 0-1. Uniprot ID: P55210
- CYBBgene [cytosol]: symbol S_120; initial 0; levels 0-1. Uniprot ID: P04839
- TBK1 [cytosol]: symbol S_121; initial 0; levels 0-1. Uniprot ID: Q9UHD2
- TNFRSF10B [cytosol]: symbol S_122; initial 0; levels 0-1. Uniport ID: O14763
- TP53nucleus [cytosol]: symbol S_123; initial 0; levels 0-1. Uniprot ID: P04637
- G1P2gene [cytosol]: symbol S_124; initial 0; levels 0-1. Uniprot ID: P05161
- TNF_TNFRSF1A [cytosol]: symbol S_125; initial 0; levels 0-1
- JAK2 [cytosol]: symbol S_126; initial 0; levels 0-1. Uniport ID: O60674
- FASLG_FAS_FADD_FAF1_DAXX_CFLAR [cytosol]: symbol S_127; initial 0; levels 0-1. Uniprot ID: P48023 Uniprot ID: P25445 Uniprot ID: Q13158 Uniprot ID: Q9UNN5 Uniprot ID: Q9UER7 Uniprot ID: O15519
- IRF7 [cytosol]: symbol S_128; initial 0; levels 0-1. Uniprot ID: Q92985
- APAF1gene [cytosol]: symbol S_129; initial 0; levels 0-1
- Ub [cytosol]: symbol S_130; initial 0; levels 0-1. Uniprot ID: Q92890
- PRKRAgene [cytosol]: symbol S_131; initial 0; levels 0-1. Uniport ID: O75569
- CXCL11gene [cytosol]: symbol S_132; initial 0; levels 0-1. Uniprot ID: O14625
- STAT2 [cytosol]: symbol S_133; initial 0; levels 0-1. Uniport ID: P52630
- IFIT2gene [cytosol]: symbol S_134; initial 0; levels 0-1. Uniprot ID: P09913
- TNFSF10_TNFSF10B [cytosol]: symbol S_135; initial 0; levels 0-1
- RELA_p65 [cytosol]: symbol S_136; initial 0; levels 0-1
- IFNGR1 [cytosol]: symbol S_137; initial 0; levels 0-1. Interferon gamma receptor 1 [Homo sapiens
- BAK1 [cytosol]: symbol S_138; initial 0; levels 0-1. Uniprot ID: Q16611
- TOLLIP [cytosol]: symbol S_139; initial 0; levels 0-1. Toll interacting protein [Homo sapiens(human)] Uniprot ID: Q9H0E2 Gene Name:&n